A drug

[Properties]
  Formula: C19H16N5O7S3. Na
  Exact mass: 545.0110
  Mol weight: 545.55

[Efficacy]
  Antibacterial (veterinary), Cell wall biosynthesis inhibitor

[Targets]
  penicillin binding protein

[Pathways of the targets]
  Peptidoglycan biosynthesis (ko00550)

[Interactions]
  Drug interaction

[Class]
  Antibacterial
  DG01710  beta-Lactam antibiotic
  DG01714  Cephalosporin skeleton group
  DG01488  Cephem
  DG01804  Oxyimino beta-lactam

This drug is Ceftiofur sodium (JAN/USAN).
KEGG drug D01682

[Classification]
  Drug groups > Antibacterial > DG01710  beta-Lactam antibiotic > DG01714  Cephalosporin skeleton group > DG01488  Cephem > DG01434  Ceftiofur
  Drug groups > Antibacterial > DG01804  Oxyimino beta-lactam > DG01434  Ceftiofur
  Antimicrobials > Antibacterials > Cell wall biosynthesis inhibitor, beta-lactam > Other cephalosporin

[Comment]
  Cephalosporins
  Same as: C13143
  Chemical structure group: DG01434

[Cross-references]
  CAS: 104010-37-9
  PubChem: 7848745
  LigandBox: D01682
